A drug

[Properties]
Formula: C6H5O7. Fe
Exact mass: 247.9384
Mol weight: 244.94

[Efficacy]
Diagnostic aid (anemia, iron metabolism)

This drug is Ferric citrate (59 Fe).
KEGG drug D02464

[Classification]
Anatomical Therapeutic Chemical (ATC) classification > V VARIOUS > V09 DIAGNOSTIC RADIOPHARMACEUTICALS > V09X OTHER DIAGNOSTIC RADIOPHARMACEUTICALS > V09XX Various diagnostic radiopharmaceuticals > V09XX04 Ferric (59Fe) citrate

[Comment]
ATC code: V09XX04

[Cross-references]
CAS: 54063-42-2
PubChem: 7849520
LigandBox: D02464
